EC 4.2.3.166: (+)-(1(10)E,4E,6S,7R)-germacradien-6-ol synthase

Reaction catalysed:
- (2E,6E)-farnesyl diphosphate + H2O = (+)-(1(10)E,4E,6S,7R)-germacradien-6-ol + diphosphate
Comments:
- The enzyme has been identified in the bacterium Streptomyces pratensis.
- It is specific for (2E,6E)-farnesyl diphosphate.
Class: Lyases (EC 4.-.-.-) > Carbon-oxygen lyases (EC 4.2.-.-) > Acting on phosphates (EC 4.2.3.-)
Rhea reactions: (2E,6E)-farnesyl diphosphate + H2O = (+)-(1(10)E,4E,6S,7R)-germacradien-6-ol + diphosphate (RHEA:12192)
Cofactors recorded on its proteins: Mg(2+) (1)
Pathways recorded on its proteins:
- Secondary metabolite biosynthesis; terpenoid biosynthesis (1)

Swiss-Prot proteins (1 in 1 organisms):
- Streptomyces pratensis (strain ATCC 33331 / IAF-45CD): Sfla_1617 (E8W6C7)
